# C1c-C2c:*-*:C1a+C1y+C4a-C1a+C2b+C4a; C1y-C2b:C1y-*:C1c+C1x-C2c+C1b; C1y-C2b:C1y-*:C1y+C4a-C2c+C4a; C1y-C2c:*-*:C1a+C1x+C1y-C1a+C1b+C2b
KEGG reaction class RC02872 (atom-type changes at the reaction centre, the different atoms and the matched atoms)

[Substrate-product pairs]
Iridodial / (6E)-8-Oxogeranial

[Reactions]
(6E)-8-Oxogeranial <=> Iridodial (R02008)
